# Synthesis: reactions of human microbiome metabolites

Source: MiMeDB, the Microbial Metabolites Database

## Reactions (main precursor => main product)
PG(12:0(3-OH)/10:0) => Glycerol; enzyme: Cardiolipin synthase A; found in 1 microbe, among them Escherichia coli; source PathBank
PG(14:0/14:0) => Ethanolamine; enzyme: Cardiolipin synthase C; found in 1 microbe, among them Escherichia coli; source PathBank
PG(10:0(3-OH)/12:0(3-OH)) => Glycerol; enzyme: Cardiolipin synthase A; found in 1 microbe, among them Escherichia coli; source PathBank
PG(10:0/12:0(3-OH)) => Glycerol; enzyme: Cardiolipin synthase A; found in 1 microbe, among them Escherichia coli; source PathBank
PG(12:0/12:0) => Ethanolamine; enzyme: Cardiolipin synthase C; found in 1 microbe, among them Escherichia coli; source PathBank
N-(5-phosphoribosyl)-anthranilate => 1-(2-Carboxyphenylamino)-1'-deoxyribulose-5'-phosphate; enzyme: Tryptophan biosynthesis protein TrpCF; found in 1 microbe, among them Escherichia coli; source PathBank
1-(2-Carboxyphenylamino)-1'-deoxyribulose-5'-phosphate => (1S,2R)-1-C-(indol-3-yl)glycerol 3-phosphate; enzyme: Tryptophan biosynthesis protein TrpCF; found in 1 microbe, among them Escherichia coli; source PathBank
PG(14:0(3-OH)/12:0(3-OH)) => Glycerol; enzyme: Cardiolipin synthase A; found in 1 microbe, among them Escherichia coli; source PathBank
PG(14:0/12:0(3-OH)) => Glycerol; enzyme: Cardiolipin synthase A; found in 1 microbe, among them Escherichia coli; source PathBank
PG(15:0/12:0(3-OH)) => Glycerol; enzyme: Cardiolipin synthase A; found in 1 microbe, among them Escherichia coli; source PathBank
PG(12:0(3-OH)/15:0cyclo) => Glycerol; enzyme: Cardiolipin synthase A; found in 1 microbe, among them Escherichia coli; source PathBank
PG(12:0(3-OH)/17:0cycw7c) => Glycerol; enzyme: Cardiolipin synthase A; found in 1 microbe, among them Escherichia coli; source PathBank
PG(18:1(9Z)/12:0(3-OH)) => Glycerol; enzyme: Cardiolipin synthase A; found in 1 microbe, among them Escherichia coli; source PathBank
PG(12:0(3-OH)/19:0cycv8c) => Glycerol; enzyme: Cardiolipin synthase A; found in 1 microbe, among them Escherichia coli; source PathBank
PG(12:0(3-OH)/19:iso) => Glycerol; enzyme: Cardiolipin synthase A; found in 1 microbe, among them Escherichia coli; source PathBank
PG(10:0(3-OH)/12:0) => Glycerol; enzyme: Cardiolipin synthase A; found in 1 microbe, among them Escherichia coli; source PathBank
PG(12:0/12:0) => Glycerol; enzyme: Cardiolipin synthase A; found in 1 microbe, among them Escherichia coli; source PathBank
PG(14:0(3-OH)/12:0) => Glycerol; enzyme: Cardiolipin synthase A; found in 1 microbe, among them Escherichia coli; source PathBank
PG(12:0/19:iso) => Glycerol; enzyme: Cardiolipin synthase A; found in 1 microbe, among them Escherichia coli; source PathBank
PG(12:0(3-OH)/14:0(3-OH)) => Glycerol; enzyme: Cardiolipin synthase A; found in 1 microbe, among them Escherichia coli; source PathBank
PG(12:0/14:0(3-OH)) => Glycerol; enzyme: Cardiolipin synthase A; found in 1 microbe, among them Escherichia coli; source PathBank
PG(16:0/16:0) => Ethanolamine; enzyme: Cardiolipin synthase C; found in 1 microbe, among them Escherichia coli; source PathBank
PG(16:1(9Z)/14:0(3-OH)) => Glycerol; enzyme: Cardiolipin synthase A; found in 1 microbe, among them Escherichia coli; source PathBank
PG(14:0(3-OH)/17:0cycw7c) => Glycerol; enzyme: Cardiolipin synthase A; found in 1 microbe, among them Escherichia coli; source PathBank
PG(12:0(3-OH)/14:0) => Glycerol; enzyme: Cardiolipin synthase A; found in 1 microbe, among them Escherichia coli; source PathBank
PG(10:0(3-OH)/15:0) => Glycerol; enzyme: Cardiolipin synthase A; found in 1 microbe, among them Escherichia coli; source PathBank
PG(12:0(3-OH)/15:0) => Glycerol; enzyme: Cardiolipin synthase A; found in 1 microbe, among them Escherichia coli; source PathBank
PG(15:0cyclo/10:0(3-OH)) => Glycerol; enzyme: Cardiolipin synthase A; found in 1 microbe, among them Escherichia coli; source PathBank
PG(10:0(3-OH)/16:0) => Glycerol; enzyme: Cardiolipin synthase A; found in 1 microbe, among them Escherichia coli; source PathBank
PG(14:0(3-OH)/16:0) => Glycerol; enzyme: Cardiolipin synthase A; found in 1 microbe, among them Escherichia coli; source PathBank
PG(14:0(3-OH)/16:1(9Z)) => Glycerol; enzyme: Cardiolipin synthase A; found in 1 microbe, among them Escherichia coli; source PathBank
Glycerol 3-phosphate => Cytidine monophosphate; enzyme: CDP-diacylglycerol--glycerol-3-phosphate 3-phosphatidyltransferase; found in 1 microbe, among them Escherichia coli; source PathBank
PE(14:0(3-OH)/17:0cycw7c) => Ethanolamine; enzyme: Cardiolipin synthase C; found in 1 microbe, among them Escherichia coli; source PathBank
L-Aspartate-semialdehyde => 2,3-Dihydrodipicolinic acid; enzyme: 4-hydroxy-tetrahydrodipicolinate synthase; found in 1 microbe, among them Escherichia coli; source PathBank
PE(16:1(9Z)/19:0) => Ethanolamine; enzyme: Cardiolipin synthase C; found in 1 microbe, among them Escherichia coli; source PathBank
PE(17:0cycw7c/10:0(3-OH)) => Ethanolamine; enzyme: Cardiolipin synthase C; found in 1 microbe, among them Escherichia coli; source PathBank
PG(17:0cycw7c/10:0(3-OH)) => Glycerol; enzyme: Cardiolipin synthase A; found in 1 microbe, among them Escherichia coli; source PathBank
PG(17:0cycw7c/12:0(3-OH)) => Glycerol; enzyme: Cardiolipin synthase A; found in 1 microbe, among them Escherichia coli; source PathBank
2,5-Diamino-6-hydroxy-4-(5-phosphoribosylamino)pyrimidine => 5-Amino-6-(5'-phosphoribosylamino)uracil; enzyme: Riboflavin biosynthesis protein RibD; found in 1 microbe, among them Escherichia coli; source PathBank
2,5-Diamino-6-(5'-phosphoribosylamino)-4-pyrimidineone => 5-Amino-6-(5'-phosphoribosylamino)uracil; enzyme: Riboflavin biosynthesis protein RibD; found in 1 microbe, among them Escherichia coli; source PathBank
5-Amino-6-(5'-phosphoribosylamino)uracil => 5-Amino-6-(5'-phosphoribitylamino)uracil; enzyme: Riboflavin biosynthesis protein RibD; found in 1 microbe, among them Escherichia coli; source PathBank
PG(17:0cycw7c/19:iso) => Glycerol; enzyme: Cardiolipin synthase A; found in 1 microbe, among them Escherichia coli; source PathBank
5-Amino-6-ribitylamino uracil => 6,7-Dimethyl-8-(1-D-ribityl)lumazine; enzyme: Riboflavin synthase; found in 1 microbe, among them Escherichia coli; source PathBank
D-Ribulose 5-phosphate => Formic acid; enzyme: 3,4-dihydroxy-2-butanone 4-phosphate synthase; found in 1 microbe, among them Escherichia coli; source PathBank
PE(18:0/10:0) => Ethanolamine; enzyme: Cardiolipin synthase C; found in 1 microbe, among them Escherichia coli; source PathBank
6,7-Dimethyl-8-(1-D-ribityl)lumazine => Riboflavin; enzyme: Riboflavin synthase; found in 1 microbe, among them Escherichia coli; source PathBank
PE(18:1(11Z)/10:0) => Ethanolamine; enzyme: Cardiolipin synthase C; found in 1 microbe, among them Escherichia coli; source PathBank
PG(19:0/18:1(11Z)) => Glycerol; enzyme: Cardiolipin synthase A; found in 1 microbe, among them Escherichia coli; source PathBank
PG(19:0/19:0) => Ethanolamine; enzyme: Cardiolipin synthase C; found in 1 microbe, among them Escherichia coli; source PathBank
PG(12:0(3-OH)/18:1(9Z)) => Glycerol; enzyme: Cardiolipin synthase A; found in 1 microbe, among them Escherichia coli; source PathBank
PG(16:1(9Z)/19:0) => Glycerol; enzyme: Cardiolipin synthase A; found in 1 microbe, among them Escherichia coli; source PathBank
PG(18:1(11Z)/19:0) => Glycerol; enzyme: Cardiolipin synthase A; found in 1 microbe, among them Escherichia coli; source PathBank
PG(19:0cycv8c/10:0(3-OH)) => Glycerol; enzyme: Cardiolipin synthase A; found in 1 microbe, among them Escherichia coli; source PathBank
PG(19:0cycv8c/12:0(3-OH)) => Glycerol; enzyme: Cardiolipin synthase A; found in 1 microbe, among them Escherichia coli; source PathBank
PG(16:0/16:0) => Glycerol; enzyme: Cardiolipin synthase A; found in 1 microbe, among them Escherichia coli; source PathBank
PG(14:0/16:0) => Ethanolamine; enzyme: Cardiolipin synthase C; found in 1 microbe, among them Escherichia coli; source PathBank
PE(18:1(9Z)/16:0) => Ethanolamine; enzyme: Cardiolipin synthase C; found in 1 microbe, among them Escherichia coli; source PathBank